Fezf1 (MGI:MGI:1920441)
GO-CAM causal activity model. Organism: Mus musculus.

Annotated activities:
- Fezf1 has RNA polymerase II cis-regulatory region sequence-specific DNA binding [direct assay: PMID 20431123]
- Fezf1 acts causally upstream of or within neuron migration (occurs in cerebral cortex; results in movement of interneuron) [mutant phenotype: PMID 16540508]
- Fezf1 acts causally upstream of or within axon guidance (occurs in olfactory lobe) [mutant phenotype: PMID 16540508]
- Fezf1 acts causally upstream of or within olfactory bulb development (results in development of olfactory lobe) [mutant phenotype: PMID 16971467]
- Fezf1 acts causally upstream of or within positive regulation of neuron differentiation [genetic interaction: PMID 20431123]
- Fezf1 acts causally upstream of or within forebrain anterior/posterior pattern specification [genetic interaction: PMID 16971467]
- Fezf1 acts causally upstream of or within forebrain development (results in development of olfactory lobe) [mutant phenotype: PMID 16540508]